A drug

[Properties]
- Formula: C15H21N3O3. C7H6O3
- Exact mass: 429.1900
- Mol weight: 429.47

[Efficacy]
- Parasympathomimetic, Acetylcholinesterase inhibitor

The drug described above: Eseridine salicylate
KEGG drug D07915
Also called: Felipurgatyl (TN)

[Cross-references]
- CAS: 5995-96-0
- PubChem: 96024611
- LigandBox: D07915
- NIKKAJI: J231.223I
